MetaCyc pathway: palmitate biosynthesis II (bacteria and plants)

31 reactions in ModelSEED biochemistry, ordered through shared intermediates.

1. rxn05324 | Dodecanoyl-[acyl-carrier protein]:malonyl-CoA C-acyltransferase(decarboxylating, oxoacyl- and enoyl-reducing) | NAD + Dodecanoyl-ACP <=> NADH + 2 H+ + (2E)-Dodecenoyl-[acp] | EC 1.3.1.9, 2.3.1.86
2. rxn05325 | Octanoyl-[acyl-carrier protein]:malonyl-CoA C-acyltransferase(decarboxylating, oxoacyl- and enoyl-reducing) | NAD + Octanoyl-ACP <=> NADH + H+ + (2E)-Octenoyl-[acp] | EC 1.3.1.9, 2.3.1.86
3. rxn05326 | Hexanoyl-[acyl-carrier protein]:malonyl-CoA C-acyltransferase(decarboxylating, oxoacyl- and enoyl-reducing) | NAD + Hexanoyl-ACP <=> NADH + H+ + (2E)-Hexenoyl-[acp] | EC 1.3.1.9, 2.3.1.86
4. rxn05330 | (3R)-3-Hydroxybutanoyl-[acyl-carrier-protein] hydro-lyase | D-3-Hydroxyhexanoyl-[acp] <=> H2O + (2E)-Hexenoyl-[acp] | EC 2.3.1.85, 2.3.1.86, 4.2.1.58, 4.2.1.59
5. rxn05331 | (3R)-3-Hydroxybutanoyl-[acyl-carrier-protein] hydro-lyase | D-3-Hydroxydodecanoyl-[acp] <=> H2O + (2E)-Dodecenoyl-[acp] | EC 2.3.1.85, 2.3.1.86, 4.2.1.58, 4.2.1.59, 4.2.1.60, 4.2.1.61
6. rxn05335 | (3R)-3-Hydroxypalmitoyl-[acyl-carrier-protein] hydro-lyase | HMA <=> H2O + (2E)-Tetradecenoyl-[acp] | EC 2.3.1.85, 2.3.1.86, 4.2.1.59, 4.2.1.61
7. rxn05337 | (3R)-3-Hydroxyhexanoyl-[acyl-carrier-protein]:NADP+ oxidoreductase | NADP + D-3-Hydroxyhexanoyl-[acp] <=> NADPH + 3-Oxohexanoyl-[acp] | EC 1.1.1.100, 2.3.1.85, 2.3.1.86
8. rxn05338 | (3R)-3-Hydroxydecanoyl-[acyl-carrier-protein]:NADP+ oxidoreductase | NADP + (R)-3-Hydroxydecanoyl-[acyl-carrier protein] <=> NADPH + H+ + 3-oxodecanoyl-acp | EC 1.1.1.100, 2.3.1.85, 2.3.1.86
9. rxn05340 | (3R)-3-Hydroxydodecanoyl-[acyl-carrier-protein]:NADP+ oxidoreductase | NADP + D-3-Hydroxydodecanoyl-[acp] <=> NADPH + 3-oxododecanoyl-acp | EC 1.1.1.100, 2.3.1.85, 2.3.1.86
10. rxn05342 | (3R)-3-Hydroxytetradecanoyl-[acyl-carrier-protein]:NADP+ oxidoreductase | NADP + HMA <=> NADPH + 3-oxotetradecanoyl-acp | EC 1.1.1.100, 2.3.1.85, 2.3.1.86
11. rxn05343 | Octanoyl-[acyl-carrier protein]:malonyl-[acyl-carrier-protein] C-acyltransferase (decarboxylating) | Octanoyl-ACP + Malonyl-acyl-carrierprotein- <=> CO2 + 3-oxodecanoyl-acp + ACP | EC 2.3.1.179, 2.3.1.180, 2.3.1.41, 2.3.1.85, 2.3.1.86
12. rxn05345 | dodecanoyl-[acyl-carrier-protein]:malonyl-[acyl-carrier-protein] C-acyltransferase (decarboxylating) | Dodecanoyl-ACP + Malonyl-acyl-carrierprotein- <=> CO2 + 3-oxotetradecanoyl-acp + ACP | EC 2.3.1.179, 2.3.1.180, 2.3.1.41, 2.3.1.85, 2.3.1.86
13. rxn05348 | Decanoyl-[acyl-carrier protein]:malonyl-[acyl-carrier-protein] C-acyltransferase (decarboxylating) | Decanoyl-ACP + Malonyl-acyl-carrierprotein- <=> CO2 + 3-oxododecanoyl-acp + ACP | EC 2.3.1.179, 2.3.1.180, 2.3.1.41, 2.3.1.85, 2.3.1.86
14. rxn05350 | hexanoyl-[acyl-carrier protein]:malonyl-[acyl-carrier-protein] C-acyltransferase (decarboxylating) | H+ + Hexanoyl-ACP + Malonyl-acyl-carrierprotein- <=> CO2 + 3-oxooctanoyl-acp + ACP | EC 2.3.1.179, 2.3.1.180, 2.3.1.41, 2.3.1.85, 2.3.1.86
15. rxn06556 | Dodecanoyl-[acyl-carrier-protein] hydrolase | H2O + Dodecanoyl-ACP <=> H+ + ddca + ACP | EC 3.1.2.14, 3.1.2.21
16. rxn09452 | acyl-coenzyme A ligase | ATP + CoA + ddca <=> PPi + AMP + Lauroyl-CoA | EC 6.2.1.3; dG'0 -3.2 +/- 1.6 kcal/mol (dGPredictor)
17. rxn18936 | (3R)-3-hydroxyoctanoyl-[acyl-carrier protein] hydro-lyase (oct-2-enoyl-[acyl-carrier protein]-forming) | 3-Hydroxy-octanoyl-ACPs <=> H2O + (2E)-Octenoyl-[acp] | EC 4.2.1.59
18. rxn18937 | (3R)-3-hydroxypalmitoyl-[acyl-carrier-protein] hydro-lyase (hexadec-2-enoyl-[acyl-carrier protein]-forming) | R-3-Hydroxypalmitoyl-ACPs <=> H2O + H+ + (2E)-Hexadecenoyl-[acp] | EC 4.2.1.61
19. rxn08392 | trans hexadecenoyl-[acp] reductase | NADH + H+ + (2E)-Hexadecenoyl-[acp] <=> NAD + Palmitoyl-ACP | EC 1.3.1.9
20. rxn08436 | RXN-9549.c | H2O + Palmitoyl-ACP <=> Palmitate + ACP | EC 3.1.2.14
21. rxn00947 | Palmitate:CoA ligase (AMP-forming) | ATP + CoA + Palmitate <=> PPi + AMP + Palmitoyl-CoA | EC 6.2.1.3; dG'0 -3.2 +/- 1.6 kcal/mol (dGPredictor)
22. rxn19686 | beta-hydroxydecanoyl thioester dehydrase | (R)-3-Hydroxydecanoyl-[acyl-carrier protein] <=> H2O + Trans-D2-decenoyl-ACPs | EC 4.2.1.60
23. rxn25637 | acetoacetyl-[acyl-carrier protein] reductase | NADPH + H+ + Acetoacetyl-ACP <=> NADP + Beta-3-hydroxybutyryl-ACPs | EC 1.1.1.100
24. rxn18935 | beta-hydroxybutyryl acyl carrier protein dehydrase | Beta-3-hydroxybutyryl-ACPs <=> H2O + Crotonyl-ACPs | EC 4.2.1.58
25. rxn25743 | crotonyl-[acp] reductase | NADH + H+ + Crotonyl-ACPs <=> NAD + Butyryl-ACP | EC 1.3.1.9
26. rxn05346 | butyryl-[acyl-carrier protein]:malonyl-[acyl-carrier-protein] C-acyltransferase (decarboxylating) | Butyryl-ACP + Malonyl-acyl-carrierprotein- <=> CO2 + 3-Oxohexanoyl-[acp] + ACP | EC 2.3.1.179, 2.3.1.180, 2.3.1.41, 2.3.1.85, 2.3.1.86
27. rxn25641 | 3-oxo-octanoyl-[acyl-carrier protein] reductase | NADP + 3-Hydroxy-octanoyl-ACPs <=> NADPH + H+ + 3-oxooctanoyl-acp | EC 1.1.1.100
28. rxn25647 | 3-oxo-palmitoyl-[acyl-carrier protein] synthase | Malonyl-acyl-carrierprotein- + Myristoyl-ACPs <=> CO2 + 3-oxohexadecanoyl-acp + ACP | EC 2.3.1.41
29. rxn25649 | 3-oxo-palmitoyl-[acyl-carrier protein] reductase | NADP + R-3-Hydroxypalmitoyl-ACPs <=> NADPH + H+ + 3-oxohexadecanoyl-acp | EC 1.1.1.100
30. rxn25747 | trans-delta2-decenoyl-[acp]-reductase | NAD + Decanoyl-ACP <=> NADH + H+ + Trans-D2-decenoyl-ACPs | EC 1.3.1.9
31. rxn25750 | trans tetradec-2-enoyl-[acp] reductase | NAD + Myristoyl-ACPs <=> NADH + 2 H+ + (2E)-Tetradecenoyl-[acp] | EC 1.3.1.9

Classes: Palmitate Biosynthesis; Fatty Acid Biosynthesis; Fatty Acid and Lipid Biosynthesis

Contained in: superpathway of fatty acid biosynthesis II (plant); superpathway of fatty acids biosynthesis (E. coli); superpathway of mycolate biosynthesis